EC 3.6.4.B4: presynaptic-filament-stabilizing ATPase (BRENDA)
Reaction: ATP + H2O = ADP + phosphate
Class: Hydrolases > Acting on acid anhydrides > Acting on acid anhydrides to facilitate cellular and subcellular movement
Synonyms: SSO1861, SsoRal3 protein
BRENDA pathways: oxidative phosphorylation
KEGG pathways: Biosynthesis of secondary metabolites; Purine metabolism
MetaCyc pathways: ATP biosynthesis

Protein in Saccharolobus solfataricus: SSO1861 (Q97X93) [Graham 2013]
Reaction and mechanism in Saccharolobus solfataricus: ATP + H2O = ADP + phosphate (the enzyme functions to stabilize the presynaptic filament) [Graham 2013]
Natural substrates and products in Saccharolobus solfataricus: ATP + H2O -> ADP + phosphate (model for the involvement of SsoRal3 in stabilization of the SsoRadA presynaptic filament during strand invasion: SsoRadA presynaptic filament formation and strand invasion in the presence of SsoRal3. SsoRal3 is stored in an inactive state on dsDNA in the absence of ATP. ATP addition permits SsoRal3 binding to ssDNA, stabilizing the presynaptic filament and enhancing strand invasion) [Graham 2013]
Substrates and products in Saccharolobus solfataricus: ATP + H2O -> ADP + phosphate (the enzyme shows almost no ATP hydrolysis in the absence of DNA. SsoRal3 can bind both ss- and dsDNA. The presence of ATP enhances the ability of SsoRal3 to bind ssDNA. The opposite effect is observed when dsDNA was used. When bound to either substrate, the strength of binding is nearly equivalent. SsoRal3 ssDNA binding stabilizes the SsoRadA-ssDNA nucleoprotein complex only when ATP is present) [Graham 2013]
Subunits in Saccharolobus solfataricus: x * 31300, calculated from sequence [Graham 2013]; x * 34300, SDS-PAGE [Graham 2013]
Molecular weight in Saccharolobus solfataricus: 31300 Da (x * 31300, calculated from sequence) [Graham 2013]; 34300 Da (x * 34300, SDS-PAGE) [Graham 2013]
Temperature optimum in Saccharolobus solfataricus: 70 °C [Graham 2013]
Temperature range in Saccharolobus solfataricus: 60-80 °C (60°C: about 40% of maximal activity, 80°C: about 40% of maximal activity) [Graham 2013]
Names used in Saccharolobus solfataricus: SSO1861 [Graham 2013]; SsoRal3 protein [Graham 2013]

Protein in Saccharolobus solfataricus P2: SSO1861 (Q97X93) [Graham 2013]
Natural substrates and products in Saccharolobus solfataricus P2: ATP + H2O -> ADP + phosphate (model for the involvement of SsoRal3 in stabilization of the SsoRadA presynaptic filament during strand invasion: SsoRadA presynaptic filament formation and strand invasion in the presence of SsoRal3. SsoRal3 is stored in an inactive state on dsDNA in the absence of ATP. ATP addition permits SsoRal3 binding to ssDNA, stabilizing the presynaptic filament and enhancing strand invasion) [Graham 2013]
Substrates and products in Saccharolobus solfataricus P2: ATP + H2O -> ADP + phosphate (the enzyme shows almost no ATP hydrolysis in the absence of DNA. SsoRal3 can bind both ss- and dsDNA. The presence of ATP enhances the ability of SsoRal3 to bind ssDNA. The opposite effect is observed when dsDNA was used. When bound to either substrate, the strength of binding is nearly equivalent. SsoRal3 ssDNA binding stabilizes the SsoRadA-ssDNA nucleoprotein complex only when ATP is present) [Graham 2013]

References:
[Graham 2013] Graham, W.J.; Haseltine, C.A. A recombinase paralog from the hyperthermophilic crenarchaeon Sulfolobus solfataricus enhances SsoRadA ssDNA binding and strand displacement (2013), Gene, 515, 128-139.